ModelSEED biochemistry: reactions without an EC number (Primary Database) (part 72 of 108)

21104 reactions.

O2 + Daidzein + reduced [NADPH--hemoprotein reductase] <=> H2O + H+ + 2'-Hydroxydaidzein + oxidized [NADPH--hemoprotein reductase]
  53208, rxn53447; Rhea 53208, 53209, 53210, 53211; not balanced as written (CPDFORMERROR)
O2 + Androstanolone + reduced [NADPH--hemoprotein reductase] <=> H2O + H+ + 17beta,18-dihydroxy-3-oxo-5alpha-androstanone + oxidized [NADPH--hemoprotein reductase]
  53212, rxn53448; Rhea 53212, 53213, 53214, 53215; not balanced as written (CPDFORMERROR)
O2 + 17alpha-Hydroxyprogesterone + reduced [NADPH--hemoprotein reductase] <=> H2O + H+ + Algestone + oxidized [NADPH--hemoprotein reductase]
  53216, rxn53449; Rhea 53216, 53217, 53218, 53219; not balanced as written (CPDFORMERROR)
O2 + Algestone + reduced [NADPH--hemoprotein reductase] <=> H2O + H+ + 6beta,16alpha,17alpha-trihydroxyprogesterone + oxidized [NADPH--hemoprotein reductase]
  53220, rxn53450; Rhea 53220, 53221, 53222, 53223; not balanced as written (CPDFORMERROR)
O2 + 16alpha,17alpha-dihydroxypregnenolone + reduced [NADPH--hemoprotein reductase] <=> H2O + Acetate + 2 H+ + 16alpha-Hydroxydehydroepiandrosterone + oxidized [NADPH--hemoprotein reductase]
  53224, rxn53451; Rhea 53224, 53225, 53226, 53227; not balanced as written (CPDFORMERROR)
O2 + Androstenedione + reduced [NADPH--hemoprotein reductase] <=> H2O + H+ + 4-Androsten-16alpha-ol-3,17-dione + oxidized [NADPH--hemoprotein reductase]
  53228, rxn53452; Rhea 53228, 53229, 53230, 53231; not balanced as written (CPDFORMERROR)
O2 + Desmosterol + reduced [NADPH--hemoprotein reductase] <=> H2O + H+ + 24(S),25-Epoxycholesterol + oxidized [NADPH--hemoprotein reductase]
  53232, rxn53453; Rhea 53232, 53233, 53234, 53235; not balanced as written (CPDFORMERROR)
O2 + Desmosterol + reduced [NADPH--hemoprotein reductase] <=> H2O + H+ + (24Z),26-hydroxydesmosterol + oxidized [NADPH--hemoprotein reductase]
  53236, rxn53454; Rhea 53236, 53237, 53238, 53239; not balanced as written (CPDFORMERROR)
O2 + Provitamin D3 + reduced [NADPH--hemoprotein reductase] <=> H2O + H+ + cholesta-5,7-dien-3beta,25-diol + oxidized [NADPH--hemoprotein reductase]
  53240, rxn53455; Rhea 53240, 53241, 53242, 53243; not balanced as written (CPDFORMERROR)
O2 + Provitamin D3 + reduced [NADPH--hemoprotein reductase] <=> H2O + H+ + cholesta-5,7-dien-3beta,24S-diol + oxidized [NADPH--hemoprotein reductase]
  53244, rxn53456; Rhea 53244, 53245, 53246, 53247; not balanced as written (CPDFORMERROR)
O2 + Provitamin D3 + reduced [NADPH--hemoprotein reductase] <=> H2O + H+ + 3beta-hydroxycholest-5-en-7-one + oxidized [NADPH--hemoprotein reductase]
  53248, rxn53457; Rhea 53248, 53249, 53250, 53251; not balanced as written (CPDFORMERROR)
O2 + Lathosterol + reduced [NADPH--hemoprotein reductase] <=> H2O + H+ + 5alpha-cholestan-7-oxo-3beta-ol + oxidized [NADPH--hemoprotein reductase]
  53252, rxn53458; Rhea 53252, 53253, 53254, 53255; not balanced as written (CPDFORMERROR)
O2 + Lathosterol + reduced [NADPH--hemoprotein reductase] <=> H2O + H+ + 7alpha,8alpha-epoxy-5alpha-cholestan-3beta-ol + oxidized [NADPH--hemoprotein reductase]
  53256, rxn53459; Rhea 53256, 53257, 53258, 53259; not balanced as written (CPDFORMERROR)
O2 + Testosterone + reduced [NADPH--hemoprotein reductase] <=> H2O + H+ + 1beta-hydroxytestosterone + oxidized [NADPH--hemoprotein reductase]
  53260, rxn53460; Rhea 53260, 53261, 53262, 53263; not balanced as written (CPDFORMERROR)
O2 + Testosterone + reduced [NADPH--hemoprotein reductase] <=> H2O + H+ + 2beta-hydroxytestosterone + oxidized [NADPH--hemoprotein reductase]
  53264, rxn53461; Rhea 53264, 53265, 53266, 53267; not balanced as written (CPDFORMERROR)
L-Ribulose <=> L-Lyxulose
  53268, rxn53462; Rhea 53268, 53269, 53270, 53271
O2 + 17beta-hydroxy-3,19-dioxo-5alpha-androstanone + reduced [NADPH--hemoprotein reductase] <=> H2O + Formate + 2 H+ + 17beta-hydroxy-3-oxo-19-nor-5alpha-androst-1-ene + oxidized [NADPH--hemoprotein reductase]
  53276, rxn53463; Rhea 53276, 53277, 53278, 53279; not balanced as written (CPDFORMERROR)
butane, 2,3,4-trihydroxy-, (R*,S*)- <=> D-Erythrulose
  53280, rxn53464; dG'0 -0.7 +/- 0.3 kcal/mol (eQuilibrator); Rhea 53280, 53281, 53282, 53283
NADH + 2 H+ + 3-dehydro-scyllo-inosose => NAD + 2-Inosose
  53284, rxn53465; dG'0 2.7 +/- 0.7 kcal/mol (eQuilibrator); Rhea 53284, 53285, 53286, 53287
H2O + 3-dehydro-scyllo-inosose => 5-dehydro-L-gluconate
  53288, rxn53466; Rhea 53288, 53289, 53290, 53291
H2O + L-5-[2-(methysulfanyl)ethyl]hydantoin <=> H+ + N-carbamoyl-L-methionine
  53292, rxn53467; Rhea 53292, 53293, 53294, 53295
NADPH + H+ + trans,trans-2,4-decadienoyl-CoA => NADP + (2E)-Decenoyl-CoA
  53296, rxn53468; dG'0 -15.5 +/- 0.4 kcal/mol (eQuilibrator); Rhea 53296, 53297, 53298, 53299
H2O + D-5-(2'-methylthioethyl)-hydantoin <=> H+ + N-carbamoyl-D-methionine
  53300, rxn53469; Rhea 53300, 53301, 53302, 53303
2 ATP + 2 H+ + 2 Vitamin B12r + Donor-H2 <=> 2 Triphosphate + Sulfur-Acceptors + 2 adenosylcob(III)alamin
  53304, rxn53470; Rhea 53304, 53305, 53306, 53307; not balanced as written (CI:-2)
O2 + Arachidonate + reduced [NADPH--hemoprotein reductase] <=> H2O + H+ + 16(R)-HETE + oxidized [NADPH--hemoprotein reductase]
  53308, rxn53471; Rhea 53308, 53309, 53310, 53311; not balanced as written (CPDFORMERROR)
O2 + Arachidonate + reduced [NADPH--hemoprotein reductase] <=> H2O + H+ + 16(S)-hydroxy-(5Z,8Z,11Z,14Z)-eicosatetraenoate + oxidized [NADPH--hemoprotein reductase]
  53312, rxn53472; Rhea 53312, 53313, 53314, 53315; not balanced as written (CPDFORMERROR)
2 GDP-mannose + Man-GlcNAc-PP-undecaprenol <=> 2 GDP + 2 H+ + Man3-GlcNAc-PP-undecaprenol
  53320, rxn53473; Rhea 53320, 53321, 53322, 53323
2-glyceryl-prostaglandin H2 => 2-glyceryl-prostaglandin E2
  53324, rxn53474; Rhea 53324, 53325, 53326, 53327
H2O + UDP-2,3-diacyl-alpha-D-glucosamine <=> 2 H+ + UMP + 2,3-diacyl-alpha-D-glucosaminyl 1-phosphate
  53328, rxn53475; Rhea 53328, 53329, 53330, 53331
O2 + 2-Arachidonoylglycerol => 2-[15(S)-hydroperoxy-(5Z,8Z,11Z,13E)-eicosatetraenoyl]-glycerol
  53332, rxn53476; Rhea 53332, 53333, 53334, 53335
NADP + 5,6-dihydrouridine(20) in tRNA <=> NADPH + H+ + uridine(20) in tRNA
  53336, rxn53477; Rhea 53336, 53337, 53338, 53339; not balanced as written (CPDFORMERROR)
NAD + 5,6-dihydrouridine(20) in tRNA <=> NADH + H+ + uridine(20) in tRNA
  53340, rxn53478; Rhea 53340, 53341, 53342, 53343; not balanced as written (CPDFORMERROR)
NADP + 5,6-dihydrouridine(20a) in tRNA <=> NADPH + H+ + uridine(20a) in tRNA
  53344, rxn53479; Rhea 53344, 53345, 53346, 53347; not balanced as written (CPDFORMERROR)
NAD + 5,6-dihydrouridine(20a) in tRNA <=> NADH + H+ + uridine(20a) in tRNA
  53348, rxn53480; Rhea 53348, 53349, 53350, 53351; not balanced as written (CPDFORMERROR)
NAD + 5,6-dihydrouridine(20b) in tRNA <=> NADH + H+ + uridine(20b) in tRNA
  53352, rxn53481; Rhea 53352, 53353, 53354, 53355; not balanced as written (CPDFORMERROR)
NADP + 5,6-dihydrouridine(20b) in tRNA <=> NADPH + H+ + uridine(20b) in tRNA
  53356, rxn53482; Rhea 53356, 53357, 53358, 53359; not balanced as written (CPDFORMERROR)
NADP + 5,6-dihydrouridine(47) in tRNA <=> NADPH + H+ + uridine(47) in tRNA
  53360, rxn53483; Rhea 53360, 53361, 53362, 53363; not balanced as written (CPDFORMERROR)
NAD + 5,6-dihydrouridine(47) in tRNA <=> NADH + H+ + uridine(47) in tRNA
  53364, rxn53484; Rhea 53364, 53365, 53366, 53367; not balanced as written (CPDFORMERROR)
NADP + 5,6-dihydrouridine(17) in tRNA <=> NADPH + H+ + uridine(17) in tRNA
  53368, rxn53485; Rhea 53368, 53369, 53370, 53371; not balanced as written (CPDFORMERROR)
NAD + 5,6-dihydrouridine(17) in tRNA <=> NADH + H+ + uridine(17) in tRNA
  53372, rxn53486; Rhea 53372, 53373, 53374, 53375; not balanced as written (CPDFORMERROR)
NADP + 5,6-dihydrouridine(16) in tRNA <=> NADPH + H+ + uridine(16) in tRNA
  53376, rxn53487; Rhea 53376, 53377, 53378, 53379; not balanced as written (CPDFORMERROR)
NAD + 5,6-dihydrouridine(16) in tRNA <=> NADH + H+ + uridine(16) in tRNA
  53380, rxn53488; Rhea 53380, 53381, 53382, 53383; not balanced as written (CPDFORMERROR)
UDPglucuronate + 5alpha-dihydrotestosterone 17-O-(beta-D-glucuronate) <=> UDP + H+ + 5alpha-dihydrotestosterone 17-O-[beta-D-glucuronosyl-(1->2)-glucuronate]
  53388, rxn53489; dG'0 -0.9 +/- 0.6 kcal/mol (eQuilibrator); Rhea 53388, 53389, 53390, 53391
O2 + Phenylacetic acid + reduced [NADPH--hemoprotein reductase] <=> H2O + H+ + 2-Hydroxyphenylacetate + oxidized [NADPH--hemoprotein reductase]
  53392, rxn53490; Rhea 53392, 53393, 53394, 53395; not balanced as written (CPDFORMERROR)
Dolichyl beta-D-mannosyl phosphate + L-threonyl-[protein] <=> H+ + Dolichyl phosphate + 3-O-(alpha-D-Mannosyl)-L-threonyl-[protein]
  53396, rxn53491; Rhea 53396, 53397, 53398, 53399; not balanced as written (CPDFORMERROR)
15(S)-HPETE <=> (13S)-hydroxy-(14S,15S)-epoxy-(5Z,8Z,11Z)-eicosatrienoate
  53400, rxn53492; Rhea 53400, 53401, 53402, 53403
(15R)-HPETE <=> 13-hydroxy-(14R,15S)-epoxy-(5Z,8Z,11Z)-eicosatrienoate
  53404, rxn53493; Rhea 53404, 53405, 53406, 53407
NADPH + O2 + H+ + (1S,4R)-1-Hydroxy-2-oxolimonene => H2O + NADP + (4R,7R)-7-hydroxy-4-isopropenyl-7-methyloxepan-2-one
  53408, rxn53494; Rhea 53408, 53409, 53410, 53411
NADPH + O2 + H+ + (1R,4S)-1-Hydroxy-2-oxolimonene => H2O + NADP + (4S,7S)-7-hydroxy-4-isopropenyl-7-methyloxepan-2-one
  53412, rxn53495; Rhea 53412, 53413, 53414, 53415
C26-CoA + Sphingoids <=> CoA + H+ + an N-acyl-sphingoid base
  53424, rxn53496; Rhea 53424, 53425, 53426, 53427
L-cysteinyl-[protein] + a 4-O-methyl-thymidine in DNA <=> S-methyl-L-cysteinyl-[protein] + a thymidine in DNA
  53428, rxn53497; Rhea 53428, 53429, 53430, 53431; not balanced as written (CPDFORMERROR)
O2 + Leukotriene B4 + reduced [NADPH--hemoprotein reductase] <=> H2O + H+ + 19-hydroxy-leukotriene B4 + oxidized [NADPH--hemoprotein reductase]
  53436, rxn53498; Rhea 53436, 53437, 53438, 53439; not balanced as written (CPDFORMERROR)
O2 + Leukotriene B4 + reduced [NADPH--hemoprotein reductase] <=> H2O + H+ + 18-hydroxy-leukotriene B4 + oxidized [NADPH--hemoprotein reductase]
  53440, rxn53499; Rhea 53440, 53441, 53442, 53443; not balanced as written (CPDFORMERROR)
O2 + Testosterone + reduced [NADPH--hemoprotein reductase] <=> H2O + H+ + 11beta-Hydroxytestosterone + oxidized [NADPH--hemoprotein reductase]
  53444, rxn53500; Rhea 53444, 53445, 53446, 53447; not balanced as written (CPDFORMERROR)
Cholesterol + 1-hexadecanoyl-2-(5Z,8Z,11Z,14Z-eicosatetraenoyl)-sn-glycero-3-phosphocholine <=> 1-Palmitoylglycerophosphocholine + cholesteryl (5Z,8Z,11Z,14Z)-eicosatetraenoate
  53448, rxn53501; dG'0 0.5 +/- 0.2 kcal/mol (eQuilibrator); Rhea 53448, 53449, 53450, 53451
Cholesterol + CPD-17523 <=> Cholesterol ester + 1-Palmitoylglycerophosphocholine
  53452, rxn53502; Rhea 53452, 53453, 53454, 53455
Cholesterol + 1-Hexadecanoyl-2-(9Z-octadecenoyl)-sn-glycero-3-phosphocholine <=> 1-Palmitoylglycerophosphocholine + Cholesteryl oleate
  53456, rxn53503; dG'0 0.5 +/- 0.2 kcal/mol (eQuilibrator); Rhea 53456, 53457, 53458, 53459
Cholesterol + 1-hexadecanoyl-2-(5Z,8Z,11Z-eicosatrienoyl)-sn-glycero-3-phosphocholine <=> 1-Palmitoylglycerophosphocholine + cholesteryl (5Z,8Z,11Z)-eicosatrienoate
  53460, rxn53504; dG'0 0.5 +/- 0.2 kcal/mol (eQuilibrator); Rhea 53460, 53461, 53462, 53463
Cholesterol + 1-hexadecanoyl-2-(8Z,11Z,14Z-eicosatrienoyl)-sn-glycero-3-phosphocholine <=> 1-Palmitoylglycerophosphocholine + cholesteryl (8Z,11Z,14Z)-eicosatrienoate
  53464, rxn53505; dG'0 0.5 +/- 0.2 kcal/mol (eQuilibrator); Rhea 53464, 53465, 53466, 53467
Cholesterol + 1-hexadecanoyl-2-(5Z,8Z,11Z,14Z,17Z-eicosapentaenoyl)-sn-glycero-3-phosphocholine <=> 1-Palmitoylglycerophosphocholine + (5Z,8Z,11Z,14Z,17Z-eicosapentaenoyl)-cholesterol
  53468, rxn53506; dG'0 0.5 +/- 0.2 kcal/mol (eQuilibrator); Rhea 53468, 53469, 53470, 53471
Cholesterol + 1-16:0-2-18:2-phosphatidylcholine <=> 1-Palmitoylglycerophosphocholine + Cholesteryl linoleate
  53472, rxn53507; dG'0 0.5 +/- 0.2 kcal/mol (eQuilibrator); Rhea 53472, 53473, 53474, 53475
Cholesterol + 1-hexadecanoyl-2-(6Z,9Z,12Z-octadecatrienoyl)-sn-glycero-3-phosphocholine <=> 1-Palmitoylglycerophosphocholine + (6Z,9Z,12Z-octadecatrienoyl)-cholesterol
  53476, rxn53508; dG'0 0.5 +/- 0.2 kcal/mol (eQuilibrator); Rhea 53476, 53477, 53478, 53479
NADPH + H+ + Epiandrosterone <=> NADP + 5alpha-Androstan-3beta,17beta-diol
  53480, rxn53509; dG'0 -2.2 +/- 0.4 kcal/mol (eQuilibrator); Rhea 53480, 53481, 53482, 53483
NADPH + H+ + Adrenosterone <=> NADP + 11-Keto-testosterone
  53484, rxn53510; dG'0 -2.2 +/- 0.4 kcal/mol (eQuilibrator); MetaCyc RXN-21984; Rhea 53484, 53485, 53486, 53487
H2O + 1-hexanoyl-2-acyl-sn-glycero-3-phosphocholine <=> H+ + Hexanoate + a 2-acyl-sn-glycero-3-phosphocholine
  53496, rxn53512; Rhea 53496, 53497, 53498, 53499
H2O + 1-hexanoyl-2-acyl-sn-glycero-3-phosphocholine <=> Carboxylic acid + 1-hexanoyl-sn-glycero-3-phosphocholine
  53500, rxn53513; Rhea 53500, 53501, 53502, 53503
S-Adenosyl-L-methionine + AIR + Donor-H2 <=> Phosphate + NH3 + Formate + L-Methionine + 5'-Deoxyadenosine + Sulfur-Acceptors + 1H-benzimidazol-5-ol
  53504, rxn53514; Rhea 53504, 53505, 53506, 53507; not balanced as written (CI:-2)
GSH + (13S,14S)-epoxy-(4Z,7Z,9E,11E,16Z,19Z)-docosahexaenoate <=> (13R)-S-glutathionyl-(14S)-hydroxy-(4Z,7Z,9E,11E,16Z,19Z)-docosahexaenoate
  53508, rxn53515; MetaCyc RXN-23003; Rhea 53508, 53509, 53510, 53511
H2O + (13R)-S-glutathionyl-(14S)-hydroxy-(4Z,7Z,9E,11E,16Z,19Z)-docosahexaenoate <=> L-Glutamate + (13R)-S-cysteinylglycinyl-(14S)-hydroxy-(4Z,7Z,9E,11E,16Z,19Z)-docosahexaenoate
  53512, rxn53516; dG'0 -3.4 +/- 0.7 kcal/mol (eQuilibrator); Rhea 53512, 53513, 53514, 53515
Cholesterol + 1-hexadecanoyl-2-(11Z,14Z,17Z-eicosatrienoyl)-sn-glycero-3-phosphocholine <=> 1-Palmitoylglycerophosphocholine + (11Z,14Z,17Z-eicosatrienoyl)-cholesterol
  53516, rxn53517; dG'0 0.5 +/- 0.2 kcal/mol (eQuilibrator); Rhea 53516, 53517, 53518, 53519
Cholesterol + 1-16:0-2-18:3-phosphatidylcholine <=> 1-Palmitoylglycerophosphocholine + 18:3 cholesteryl ester
  53520, rxn53518; dG'0 0.5 +/- 0.2 kcal/mol (eQuilibrator); Rhea 53520, 53521, 53522, 53523
1,2-diheptadecanoyl-sn-glycero-3-phosphoethanolamine + 1-(9Z-octadecenoyl)-2-hexadecanoyl-sn-glycero-3-phosphocholine <=> H+ + 1-Oleoylglycerophosphocholine + 1,2-diheptadecanoyl-sn-glycero-3-phospho-N-hexadecanoyl-ethanolamine
  53524, rxn53519; dG'0 -5.5 +/- 0.7 kcal/mol (eQuilibrator); Rhea 53524, 53525, 53526, 53527
1,2-diheptadecanoyl-sn-glycero-3-phosphoethanolamine + 1-(9Z-octadecenoyl)-2-hexadecanoyl-sn-glycero-3-phosphocholine <=> H+ + 1,2-diheptadecanoyl-sn-glycero-3-phospho-N-(9Z-octadecenoyl)-ethanolamine + 2-hexadecanoyl-sn-glycero-3-phosphocholine
  53528, rxn53520; dG'0 -4.5 +/- 0.7 kcal/mol (eQuilibrator); Rhea 53528, 53529, 53530, 53531
(14S)-hydroperoxy-(4Z,7Z,10Z,12E,16Z,19Z)-docosahexaenoate => H2O + (13S,14S)-epoxy-(4Z,7Z,9E,11E,16Z,19Z)-docosahexaenoate
  53532, rxn53521; MetaCyc RXN-23010; Rhea 53532, 53533, 53534, 53535
H2O + (13S,14S)-epoxy-(4Z,7Z,9E,11E,16Z,19Z)-docosahexaenoate <=> (13R,14S)-dihydroxy-(4Z,7Z,9E,11E,16Z,19Z)-docosahexaenoate
  53536, rxn53522; dG'0 3.8 +/- 0.7 kcal/mol (eQuilibrator); MetaCyc RXN-23019; Rhea 53536, 53537, 53538, 53539
H2O + (13R)-S-cysteinylglycinyl-(14S)-hydroxy-(4Z,7Z,9E,11E,16Z,19Z)-docosahexaenoate <=> Glycine + (13R)-S-cysteinyl-(14S)-hydroxy-(4Z,7Z,9E,11E,16Z,19Z)-docosahexaenoate
  53540, rxn53523; dG'0 -2.3 +/- 0.6 kcal/mol (eQuilibrator); MetaCyc RXN-23015; Rhea 53540, 53541, 53542, 53543
H2O + Chlorophyll a + 2 oxidized [2Fe-2S]-[ferredoxin] <=> 2 H+ + 7(1)-hydroxychlorophyll a + 2 reduced [2Fe-2S]-[ferredoxin]
  53544, rxn53524; Rhea 53544, 53545, 53546, 53547; not balanced as written (CPDFORMERROR)
O2 + (9S,10R)-epoxy-octadecanoate + reduced [NADPH--hemoprotein reductase] <=> H2O + H+ + 18-hydroxy-(9S,10R)-epoxy-octadecanoate + oxidized [NADPH--hemoprotein reductase]
  53552, rxn53525; Rhea 53552, 53553, 53554, 53555; not balanced as written (CPDFORMERROR)
O2 + (9R,10S)-epoxy-octadecanoate + reduced [NADPH--hemoprotein reductase] <=> H2O + H+ + 18-hydroxy-(9R,10S)-epoxy-octadecanoate + oxidized [NADPH--hemoprotein reductase]
  53556, rxn53526; Rhea 53556, 53557, 53558, 53559; not balanced as written (CPDFORMERROR)
O2 + cis-9,10-Epoxystearic acid + reduced [NADPH--hemoprotein reductase] <=> H2O + H+ + 9,10-Epoxy-18-hydroxystearate + oxidized [NADPH--hemoprotein reductase]
  53560, rxn53527; Rhea 53560, 53561, 53562, 53563; not balanced as written (CPDFORMERROR)
O2 + 9,10-epoxy-12-cis-octadecenoate + reduced [NADPH--hemoprotein reductase] <=> H2O + H+ + 18-hydroxy-9,10-epoxy-(12Z)-octadecenoate + oxidized [NADPH--hemoprotein reductase]
  53564, rxn53528; Rhea 53564, 53565, 53566, 53567; not balanced as written (CPDFORMERROR)
O2 + Vernolic acid + reduced [NADPH--hemoprotein reductase] <=> H2O + H+ + 18-hydroxy-12,13-epoxy-(9Z)-octadecenoate + oxidized [NADPH--hemoprotein reductase]
  53568, rxn53529; Rhea 53568, 53569, 53570, 53571; not balanced as written (CPDFORMERROR)
O2 + 8,9-EET + reduced [NADPH--hemoprotein reductase] <=> H2O + H+ + 20-hydroxy-8,9-epoxy-(5Z,11Z,14Z)-eicosatrienoate + oxidized [NADPH--hemoprotein reductase]
  53572, rxn53530; Rhea 53572, 53573, 53574, 53575; not balanced as written (CPDFORMERROR)
O2 + 11,12-EET + reduced [NADPH--hemoprotein reductase] <=> H2O + H+ + 20-hydroxy-11,12-epoxy-(5Z,8Z,14Z)-eicosatrienoate + oxidized [NADPH--hemoprotein reductase]
  53576, rxn53531; Rhea 53576, 53577, 53578, 53579; not balanced as written (CPDFORMERROR)
O2 + 14,15-EET + reduced [NADPH--hemoprotein reductase] <=> H2O + H+ + 20-hydroxy-14,15-epoxy-(5Z,8Z,11Z)-eicosatrienoate + oxidized [NADPH--hemoprotein reductase]
  53580, rxn53532; Rhea 53580, 53581, 53582, 53583; not balanced as written (CPDFORMERROR)
NAD + Resolvin D2 <=> NADH + H+ + 7-oxoresolvin D2
  53584, rxn53533; dG'0 6.4 +/- 0.3 kcal/mol (eQuilibrator); MetaCyc RXN-22270; Rhea 53584, 53585, 53586, 53587
NAD + Resolvin D2 <=> NADH + H+ + 16-oxoresolvin D2
  53588, rxn53534; dG'0 6.4 +/- 0.3 kcal/mol (eQuilibrator); MetaCyc RXN-22271; Rhea 53588, 53589, 53590, 53591
H2O + 1-(5Z,8Z,11Z,14Z-eicosatetraenoyl)-sn-glycero-3-phosphate => Phosphate + 1-(5Z,8Z,11Z,14Z-eicosatetraenoyl)-sn-glycerol
  53600, rxn53535; dG'0 -3.6 +/- 0.3 kcal/mol (eQuilibrator); Rhea 53600, 53601, 53602, 53603
O2 + 4-hydroxyestrone => H+ + (2Z,10Z)-3-hydroxy-5,17-dioxo-4,5-secoestra-2,10-diene-3-oate
  53608, rxn53536; Rhea 53608, 53609, 53610, 53611
CTP + H+ + D-Ribulose5-phosphate <=> PPi + CDP-D-ribulose
  53612, rxn53537; dG'0 0.8 +/- 1.8 kcal/mol (dGPredictor); Rhea 53612, 53613, 53614, 53615
Geranylgeranyl diphosphate => PPi + (-)-spiroviolene
  53620, rxn53538; Rhea 53620, 53621, 53622, 53623
1-Palmitoylglycerophosphocholine + 2-Acetyl-1-alkyl-sn-glycero-3-phosphocholine <=> 1-Alkyl-sn-glycero-3-phosphocholine + 1-hexadecanoyl-2-acetyl-sn-glycero-3-phosphocholine
  53636, rxn53539; Rhea 53636, 53637, 53638, 53639
O2 + 5(S)-HPETE => (5S,15S)-dihydroperoxy-(6E,8Z,11Z,13E)-eicosatetraenoate
  53652, rxn53540; Rhea 53652, 53653, 53654, 53655
O2 + (5S,6R)-dihydroxy-(7E,9E,11Z,14Z)-eicosatetraenoate => (5S,6R)-dihydroxy-(15S)-hydroperoxy-(7E,9E,11Z,13E)-eicosatetraenoate
  53656, rxn53541; Rhea 53656, 53657, 53658, 53659
O2 + 5-HETE => (5S)-hydroxy-(15S)-hydroperoxy-(6E,8Z,11Z,13E)-eicosatetraenoate
  53660, rxn53542; Rhea 53660, 53661, 53662, 53663
NH3 + (2Z,10Z)-3-hydroxy-5,17-dioxo-4,5-secoestra-2,10-diene-3-oate => 2 H2O + H+ + pyridinestrone carboxylate
  53664, rxn53543; Rhea 53664, 53665, 53666, 53667
O2 + 2 H+ + Donor-H2 + 2-(5Z,8Z,11Z,14Z)-eicosatetraenoyl-sn-glycero-3-phosphoethanolamine <=> H2O + Sulfur-Acceptors + 2-[(11R)-hydroxy-(5Z,8Z,12E,14Z)-eicosatetraenoyl]-sn-glycero-3-phosphoethanolamine
  53672, rxn53544; Rhea 53672, 53673, 53674, 53675; not balanced as written (CI:-2)
O2 + 2 H+ + Donor-H2 + 2-(5Z,8Z,11Z,14Z)-eicosatetraenoyl-sn-glycero-3-phosphocholine <=> H2O + Sulfur-Acceptors + 2-[(11R)-hydroxy-(5Z,8Z,12E,14Z)-eicosatetraenoyl]-sn-glycero-3-phosphocholine
  53676, rxn53545; Rhea 53676, 53677, 53678, 53679; not balanced as written (CI:-2)
O2 + 2 H+ + Donor-H2 + 2-(5Z,8Z,11Z,14Z)-eicosatetraenoyl-sn-glycero-3-phosphocholine <=> H2O + Sulfur-Acceptors + 2-[(15R)-hydroxy-(5Z,8Z,11Z,13E)-eicosatetraenoyl]-sn-glycero-3-phosphocholine
  53680, rxn53546; Rhea 53680, 53681, 53682, 53683; not balanced as written (CI:-2)
O2 + 2 H+ + Donor-H2 + 2-(5Z,8Z,11Z,14Z)-eicosatetraenoyl-sn-glycero-3-phosphocholine <=> H2O + Sulfur-Acceptors + 2-[(15S)-hydroxy-(5Z,8Z,11Z,13E)-eicosatetraenoyl]-sn-glycero-3-phosphocholine
  53684, rxn53547; Rhea 53684, 53685, 53686, 53687; not balanced as written (CI:-2)
H2O + 2-[(11R)-hydroxy-(5Z,8Z,12E,14Z)-eicosatetraenoyl]-sn-glycero-3-phosphocholine => H+ + Glycerophosphocholine + 11(R)-HETE
  53688, rxn53548; dG'0 -6.7 +/- 0.6 kcal/mol (eQuilibrator); Rhea 53688, 53689, 53690, 53691
H2O + 2-(prostaglandin E2)-sn-glycero-3-phosphocholine => H+ + Dinoprostone + Glycerophosphocholine
  53692, rxn53549; dG'0 -6.7 +/- 0.6 kcal/mol (eQuilibrator); Rhea 53692, 53693, 53694, 53695
H2O + 2-[(15R)-hydroxy-(5Z,8Z,11Z,13E)-eicosatetraenoyl]-sn-glycero-3-phosphocholine => H+ + Glycerophosphocholine + (15R)-hydroxyeicosapentaenoate
  53696, rxn53550; dG'0 -6.7 +/- 0.6 kcal/mol (eQuilibrator); Rhea 53696, 53697, 53698, 53699
H2O + 2-[(15S)-hydroxy-(5Z,8Z,11Z,13E)-eicosatetraenoyl]-sn-glycero-3-phosphocholine => H+ + Glycerophosphocholine + 15(S)-HETE
  53700, rxn53551; dG'0 -6.7 +/- 0.6 kcal/mol (eQuilibrator); Rhea 53700, 53701, 53702, 53703
H2O + 2-(prostaglandin E2)-sn-glycero-3-phosphoethanolamine => H+ + Dinoprostone + Glycerophosphoethanolamine
  53704, rxn53552; dG'0 -6.7 +/- 0.6 kcal/mol (eQuilibrator); Rhea 53704, 53705, 53706, 53707
H2O + MurNAc 6-phosphate => Phosphate + N-Acetylmuramate
  53728, rxn53553; dG'0 -2.9 +/- 0.3 kcal/mol (eQuilibrator); Rhea 53728, 53729, 53730, 53731
4-Aminosalicylate + 2-Amino-4-hydroxy-6-hydroxymethyl-7-8-dihydropteridinediphosphate => PPi + 2-hydroxy-7,8-dihydropteroate
  53732, rxn53554; Rhea 53732, 53733, 53734, 53735
NADH + O2 + H+ + 2-Halobenzoate <=> NAD + CO2 + Catechol + Sulfur-Acceptors
  53736, rxn53555; Rhea 53736, 53737, 53738, 53739; not balanced as written (CI:1)
H2O + [Rab1 protein]-O(4)-(5'-adenylyl)-L-tyrosine <=> AMP + H+ + [Rab1 protein]-L-tyrosine
  53740, rxn53556; Rhea 53740, 53741, 53742, 53743; not balanced as written (CPDFORMERROR)
H2O + Charged-GLY-tRNAs <=> Glycine + H+ + tRNA(Ala)
  53744, rxn53557; Rhea 53744, 53745, 53746, 53747; not balanced as written (MI:C:-18/H:-22/N:-6/O:-18/P:-3|CI:3)
UDP-D-galactopyranose + a 1,2-diacyl-3-O-(beta-D-galactosyl)-sn-glycerol <=> UDP + H+ + CPD-10363
  53748, rxn53558; Rhea 53748, 53749, 53750, 53751
UDP-glucose + a 1,2-diacyl-3-O-(beta-D-galactosyl)-sn-glycerol <=> UDP + H+ + a 1,2-diacyl-3-O-[beta-D-glucopyranosyl-(1->6)-beta-D-galactopyranosyl]-sn-glycerol
  53752, rxn53559; Rhea 53752, 53753, 53754, 53755
Cholate + allodeoxycholoyl-CoA <=> Choloyl-CoA + Allodeoxycholate
  53756, rxn53560; dG'0 -0.0 +/- 0.0 kcal/mol (eQuilibrator); Rhea 53756, 53757, 53758, 53759
Deoxycholoyl-CoA + Allocholate <=> Deoxycholate + allocholoyl-CoA
  53760, rxn53561; dG'0 0.0 +/- 0.0 kcal/mol (eQuilibrator); Rhea 53760, 53761, 53762, 53763
Allocholate + lithocholoyl-CoA <=> Lithocholate + allocholoyl-CoA
  53764, rxn53562; dG'0 -0.0 +/- 0.0 kcal/mol (eQuilibrator); Rhea 53764, 53765, 53766, 53767
Allocholate + allodeoxycholoyl-CoA <=> Allodeoxycholate + allocholoyl-CoA
  53768, rxn53563; dG'0 -0.0 +/- 0.0 kcal/mol (eQuilibrator); Rhea 53768, 53769, 53770, 53771
Chenodiol + lithocholoyl-CoA <=> Lithocholate + Chenodeoxycholoyl-CoA
  53772, rxn53564; dG'0 -0.0 +/- 0.0 kcal/mol (eQuilibrator); Rhea 53772, 53773, 53774, 53775
beta-Muricholate + lithocholoyl-CoA <=> Lithocholate + beta-muricholoyl-CoA
  53780, rxn53565; dG'0 -0.0 +/- 0.0 kcal/mol (eQuilibrator); Rhea 53780, 53781, 53782, 53783
Deoxycholoyl-CoA + beta-Muricholate <=> Deoxycholate + beta-muricholoyl-CoA
  53784, rxn53566; dG'0 0.0 +/- 0.0 kcal/mol (eQuilibrator); Rhea 53784, 53785, 53786, 53787
beta-Muricholate + allodeoxycholoyl-CoA <=> Allodeoxycholate + beta-muricholoyl-CoA
  53788, rxn53567; dG'0 -0.0 +/- 0.0 kcal/mol (eQuilibrator); Rhea 53788, 53789, 53790, 53791
O2 + (mercaptomethyl)benzene <=> H2O2 + benzothialdehyde
  53792, rxn53568; Rhea 53792, 53793, 53794, 53795
Ursodiol + Deoxycholoyl-CoA <=> Deoxycholate + Ursodeoxycholoyl-CoA
  53796, rxn53569; dG'0 -0.0 +/- 0.0 kcal/mol (eQuilibrator); Rhea 53796, 53797, 53798, 53799
Ursodiol + lithocholoyl-CoA <=> Lithocholate + Ursodeoxycholoyl-CoA
  53800, rxn53570; dG'0 -0.0 +/- 0.0 kcal/mol (eQuilibrator); Rhea 53800, 53801, 53802, 53803
Ursodiol + allodeoxycholoyl-CoA <=> Allodeoxycholate + Ursodeoxycholoyl-CoA
  53804, rxn53571; dG'0 -0.0 +/- 0.0 kcal/mol (eQuilibrator); Rhea 53804, 53805, 53806, 53807
O2 + cholestanol + reduced [NADPH--hemoprotein reductase] <=> H2O + H+ + (24S)-hydroxycholestanol + oxidized [NADPH--hemoprotein reductase]
  53808, rxn53572; Rhea 53808, 53809, 53810, 53811; not balanced as written (CPDFORMERROR)
O2 + 2 H+ + 2 Reduced adrenodoxin + cholestanol <=> H2O + 2 Oxidized adrenodoxin + (25R)-26-hydroxycholestanol
  53812, rxn53573; Rhea 53812, 53813, 53814, 53815; not balanced as written (CPDFORMERROR)
H2S + O-succinyl-L-serine => Succinate + L-Cysteine
  53816, rxn53574; Rhea 53816, 53817, 53818, 53819
NADP + Chenodiol <=> NADPH + H+ + 3alpha-hydroxy-7-oxo-5beta-cholan-24-oate
  53820, rxn53575; dG'0 2.2 +/- 0.4 kcal/mol (eQuilibrator); Rhea 53820, 53821, 53822, 53823
NAD + Taurochenodeoxycholate <=> NADH + H+ + 7-oxotaurolithocholate
  53824, rxn53576; dG'0 2.2 +/- 0.4 kcal/mol (eQuilibrator); Rhea 53824, 53825, 53826, 53827
O2 + 2-Oxoglutarate + a 5-hydroxymethyl-2'-deoxycytidine in DNA <=> H2O + CO2 + Succinate + a 5-formyl-2'-deoxycytidine in DNA
  53828, rxn53577; Rhea 53828, 53829, 53830, 53831; not balanced as written (CPDFORMERROR)
O2 + 2-Oxoglutarate + a 5-formyl-2'-deoxycytidine in DNA <=> CO2 + Succinate + H+ + a 5-carboxyl-2'-deoxycytidine in DNA
  53832, rxn53578; Rhea 53832, 53833, 53834, 53835; not balanced as written (CPDFORMERROR)
a UDP-3-O-[(3R)-3-hydroxyacyl]-alpha-D-glucosamine + a (3R)-hydroxyacyl-[ACP] <=> H+ + ACP + a UDP-2-N,3-O-bis[(3R)-3-hydroxyacyl]-alpha-D-glucosamine
  53836, rxn53579; Rhea 53836, 53837, 53838, 53839; not balanced as written (CPDFORMERROR)
NADP + 3alpha,7alpha-Dihydroxy-12-oxo-5beta-cholanate <=> NADPH + H+ + 7,12-dioxo-lithocholate
  53840, rxn53580; dG'0 2.2 +/- 0.4 kcal/mol (eQuilibrator); Rhea 53840, 53841, 53842, 53843
NAD + Chenodeoxyglycocholate <=> NADH + H+ + 7-oxoglycolithocholate
  53844, rxn53581; dG'0 2.2 +/- 0.4 kcal/mol (eQuilibrator); Rhea 53844, 53845, 53846, 53847
NAD + Taurocholate <=> NADH + H+ + 7-oxo-taurodeoxycholate
  53848, rxn53582; dG'0 2.2 +/- 0.4 kcal/mol (eQuilibrator); Rhea 53848, 53849, 53850, 53851
NAD + Glycocholate <=> NADH + H+ + 7-oxo-glycodeoxycholate
  53852, rxn53583; dG'0 2.2 +/- 0.4 kcal/mol (eQuilibrator); Rhea 53852, 53853, 53854, 53855
NADP + 7beta-hydroxy-3,12-dioxo-5beta-cholan-24-oate <=> NADPH + H+ + Dehydrocholic acid
  53860, rxn53584; dG'0 2.2 +/- 0.4 kcal/mol (eQuilibrator); Rhea 53860, 53861, 53862, 53863
NADP + 3alpha,7beta-dihydroxy-12-oxo-5beta-cholan-24-oate <=> NADPH + H+ + 7,12-dioxo-lithocholate
  53864, rxn53585; dG'0 2.2 +/- 0.4 kcal/mol (eQuilibrator); Rhea 53864, 53865, 53866, 53867
CTP + H+ + ribose-5-phosphate <=> PPi + CDP-D-ribose
  53872, rxn53586; Rhea 53872, 53873, 53874, 53875
H2O + ATP + Acetyl-CoA + a cytidine in tRNA <=> ADP + Phosphate + CoA + H+ + an N(4)-acetylcytidine in tRNA
  53876, rxn53587; Rhea 53876, 53877, 53878, 53879; not balanced as written (CPDFORMERROR)
D-glucose-6-phosphate + CDP-glucose <=> H+ + CDP + Trehalose 6-phosphate
  53884, rxn53588; dG'0 -4.9 +/- 1.6 kcal/mol (dGPredictor); Rhea 53884, 53885, 53886, 53887
D-glucose-6-phosphate + TDP-alpha-D-glucose <=> H+ + Trehalose 6-phosphate + TDP
  53888, rxn53589; dG'0 -4.9 +/- 1.6 kcal/mol (dGPredictor); Rhea 53888, 53889, 53890, 53891
H2O + O2 + an S-prenyl-L-cysteine <=> H2O2 + L-Cysteine + a prenal
  53892, rxn53590; Rhea 53892, 53893, 53894, 53895; not balanced as written (CPDFORMERROR)
CMP-N-acetylneuraminate + an alpha-Neu5Ac-(2->3)-beta-D-Gal-(1->3)-D-GlcNAc derivative <=> CMP + H+ + an alpha-Neu5Ac-(2->3)-beta-D-Gal-(1->3)-[alpha-Neu5Ac-(2->6)]-D-GlcNAc-R
  53896, rxn53591; Rhea 53896, 53897, 53898, 53899
ATP + L-threonyl-[myosin light chain] <=> ADP + H+ + O-phospho-L-threonyl-[myosin light chain]
  53900, rxn53592; Rhea 53900, 53901, 53902, 53903; not balanced as written (CPDFORMERROR)
ATP + L-threonyl-[tau protein] <=> ADP + H+ + O-phospho-L-threonyl-[tau protein]
  53904, rxn53593; Rhea 53904, 53905, 53906, 53907; not balanced as written (CPDFORMERROR)
Crotonyl-CoA + L-lysyl-[protein] <=> CoA + H+ + N(6)-(2E)-butenoyl-L-lysyl-[protein]
  53908, rxn53594; Rhea 53908, 53909, 53910, 53911; not balanced as written (CPDFORMERROR)
Butyryl-CoA + L-lysyl-[protein] <=> CoA + H+ + N(6)-butanoyl-L-lysyl-[protein]
  53912, rxn53595; Rhea 53912, 53913, 53914, 53915; not balanced as written (CPDFORMERROR)
an acyl-CoA + L-lysyl-[protein] <=> CoA + H+ + N(6)-acyl-L-lysyl-[protein]
  53916, rxn53596; Rhea 53916, 53917, 53918, 53919; not balanced as written (CPDFORMERROR)
ATP + L-threonyl-[Fas-activated protein] <=> ADP + H+ + O-phospho-L-threonyl-[Fas-activated protein]
  53920, rxn53597; Rhea 53920, 53921, 53922, 53923; not balanced as written (CPDFORMERROR)
S-Adenosyl-L-methionine + Secondary amine <=> S-Adenosyl-homocysteine + H+ + a methylated secondary amine
  53924, rxn53598; Rhea 53924, 53925, 53926, 53927
S-Adenosyl-L-methionine + Tertiary amine <=> S-Adenosyl-homocysteine + H+ + Methylated amine
  53928, rxn53599; Rhea 53928, 53929, 53930, 53931; not balanced as written (MI:H:3/R:-2|CI:1)
O2 + PGI2 + reduced [NADPH--hemoprotein reductase] <=> H2O + H+ + 19-hydroxy-prostaglandin I2 + oxidized [NADPH--hemoprotein reductase]
  53932, rxn53600; Rhea 53932, 53933, 53934, 53935; not balanced as written (CPDFORMERROR)
O2 + Thromboxane A2 + reduced [NADPH--hemoprotein reductase] <=> H2O + H+ + 19-hydroxy-thromboxane A2 + oxidized [NADPH--hemoprotein reductase]
  53936, rxn53601; Rhea 53936, 53937, 53938, 53939; not balanced as written (CPDFORMERROR)
O2 + Thromboxane A2 + reduced [NADPH--hemoprotein reductase] <=> H2O + H+ + 18-hydroxy-thromboxane A2 + oxidized [NADPH--hemoprotein reductase]
  53940, rxn53602; Rhea 53940, 53941, 53942, 53943; not balanced as written (CPDFORMERROR)
ATP + L-Glutamate + holo-[BtrI ACP] <=> ADP + Phosphate + gamma-L-glutamyl-[BtrI ACP]
  53948, rxn53603; Rhea 53948, 53949, 53950, 53951; not balanced as written (CPDFORMERROR)
ATP + L-Glutamate + 4-aminobutanoyl-[BtrI ACP] <=> ADP + Phosphate + H+ + 4-(gamma-L-glutamylamino)butanoy-[BtrI ACP]
  53952, rxn53604; Rhea 53952, 53953, 53954, 53955; not balanced as written (CPDFORMERROR)
H+ + gamma-L-glutamyl-[BtrI ACP] <=> CO2 + 4-aminobutanoyl-[BtrI ACP]
  53956, rxn53605; Rhea 53956, 53957, 53958, 53959; not balanced as written (CPDFORMERROR)
O2 + FMNH2 + 4-(gamma-L-glutamylamino)butanoy-[BtrI ACP] <=> H2O + FMN + H+ + 4-(gamma-L-glutamylamino)-(2S)-2-hydroxybutanoyl-[BtrI ACP]
  53960, rxn53606; Rhea 53960, 53961, 53962, 53963; not balanced as written (CPDFORMERROR)
Vistamycin + 4-(gamma-L-glutamylamino)-(2S)-2-hydroxybutanoyl-[BtrI ACP] <=> H+ + gamma-L-Glutamyl-butirosin B + holo-[BtrI ACP]
  53964, rxn53607; Rhea 53964, 53965, 53966, 53967; not balanced as written (CPDFORMERROR)
CoA + apo-[BtrI ACP] <=> Adenosine 3-5-bisphosphate + H+ + holo-[BtrI ACP]
  53968, rxn53608; Rhea 53968, 53969, 53970, 53971; not balanced as written (CPDFORMERROR)
H2O + (8S,9R)-epoxy-(5Z,11Z,14Z)-eicosatrienoate <=> (8S,9S)-dihydroxy-(5Z,11Z,14Z)-eicosatrienoate
  53972, rxn53609; dG'0 3.8 +/- 0.7 kcal/mol (eQuilibrator); Rhea 53972, 53973, 53974, 53975
H2O + (14R,15S)-epoxy-(5Z,8Z,11Z)-eicosatrienoate <=> (14R,15R)-dihydroxy-(5Z,8Z,11Z)-eicosatrienoate
  53976, rxn53610; dG'0 3.8 +/- 0.7 kcal/mol (eQuilibrator); Rhea 53976, 53977, 53978, 53979
H2O + (11S,12R)-epoxy-(5Z,8Z,14Z)-eicosatrienoate <=> (11R,12R)-dihydroxy-(5Z,8Z,14Z)-eicosatrienoate
  53980, rxn53611; dG'0 3.8 +/- 0.7 kcal/mol (eQuilibrator); Rhea 53980, 53981, 53982, 53983
H2O + (11S,12R)-epoxy-(5Z,8Z,14Z)-eicosatrienoate <=> (11S,12S)-dihydroxy-(5Z,8Z,14Z)-eicosatrienoate
  53984, rxn53612; dG'0 3.8 +/- 0.7 kcal/mol (eQuilibrator); Rhea 53984, 53985, 53986, 53987
H2O + O-phospho-L-threonyl-[myosin light chain] <=> Phosphate + L-threonyl-[myosin light chain]
  53988, rxn53613; Rhea 53988, 53989, 53990, 53991; not balanced as written (CPDFORMERROR)
H2O + (14S,15R)-epoxy-(5Z,8Z,11Z)-eicosatrienoate <=> (14R,15R)-dihydroxy-(5Z,8Z,11Z)-eicosatrienoate
  53992, rxn53614; dG'0 3.8 +/- 0.7 kcal/mol (eQuilibrator); Rhea 53992, 53993, 53994, 53995
H2O + (14S,15R)-epoxy-(5Z,8Z,11Z)-eicosatrienoate <=> (14S,15S)-dihydroxy-(5Z,8Z,11Z)-eicosatrienoate
  53996, rxn53615; dG'0 3.8 +/- 0.7 kcal/mol (eQuilibrator); Rhea 53996, 53997, 53998, 53999
H2O + (11R,12S)-epoxy-(5Z,8Z,14Z)-eicosatrienoate <=> (11R,12R)-dihydroxy-(5Z,8Z,14Z)-eicosatrienoate
  54000, rxn53616; dG'0 3.8 +/- 0.7 kcal/mol (eQuilibrator); Rhea 54000, 54001, 54002, 54003
H2O + (11R,12S)-epoxy-(5Z,8Z,14Z)-eicosatrienoate <=> (11S,12S)-dihydroxy-(5Z,8Z,14Z)-eicosatrienoate
  54004, rxn53617; dG'0 3.8 +/- 0.7 kcal/mol (eQuilibrator); Rhea 54004, 54005, 54006, 54007
H2O + (8R,9S)-epoxy-(5Z,11Z,14Z)-eicosatrienoate <=> (8S,9S)-dihydroxy-(5Z,11Z,14Z)-eicosatrienoate
  54008, rxn53618; dG'0 3.8 +/- 0.7 kcal/mol (eQuilibrator); Rhea 54008, 54009, 54010, 54011
H2O + (8R,9S)-epoxy-(5Z,11Z,14Z)-eicosatrienoate <=> (8R,9R)-dihydroxy-(5Z,11Z,14Z)-eicosatrienoate
  54012, rxn53619; dG'0 3.8 +/- 0.7 kcal/mol (eQuilibrator); Rhea 54012, 54013, 54014, 54015